iRhto1108C (BioModels MODEL2408140001): Tetracycline biosynthesis
Organism: an unnamed organism
1 reaction and 2 genes.
The model assigns no subsystems; reactions are grouped by the KEGG pathway of their KEGG reaction, so a group may be only a fragment of its pathway.

- acetyl-CoA + ATP + bicarbonate → ADP + H+ + malonyl-CoA + phosphate in the cytoplasm. acetyl-CoA carboxylase, reaction (EC 6.4.1.2), encoded by BPL1 [rt8036] and ACC1,HFA1 [rt0271]. KEGG R00742.